Pathway figure: WDFY3‐AS2 contributes to the suppression of cell proliferation and invasion by manipulating miR‐2355‐5p/SOCS2 signalling axis
Paper: LncRNA WDFY3‐AS2 suppresses proliferation and invasion in oesophageal squamous cell carcinoma by regulating miR‐2355‐5p/SOCS2 axis. Qing Zhang, et al. J Cell Mol Med. 2020 Jul;24(14):8206-8220. PMC7348145, F8
Possible Homo sapiens genes, matched automatically to the figure's text: JAK2, SOCS2, WDFY3-AS2

Caption: WDFY3‐AS2 contributes to the suppression of cell proliferation and invasion by manipulating miR‐2355‐5p/SOCS2 signalling axis. WDFY3‐AS2 displays the low expression in ESCC, its expression triggers the decrease of miR‐2355‐5p level, and further increases SOCS2 expression in ESCC cells, which will result in the inhibition of JAK2/Stat5 signalling pathway
